Angiotensin II Inhibits Insulin Receptor Signaling in Adipose Cells
Angiotensin II Inhibits Insulin Receptor Signaling in Adipose Cells. Citlaly Gutierrez-Rodelo, et al. Int J Mol Sci. 2022 Jun;23(11):6048. PMC9181642, F8

A model of desensitization of the insulin signaling pathway by angiotensin II (Ang II) in 3T3-L1 adipocytes. When adipose cells are stimulated with Ang II, the endogenous AT1R is activated, leading to PKCβ activation, which in turn interacts with the insulin receptor (IR) and phosphorylates it on serine (Ser) residues impairing insulin actions such as glucose uptake and regulation of lipolysis. Blue arrows indicate Ang II signaling pathways. Black arrows indicate insulin signaling pathways. Minus sign (−) means negative regulation of FoxO1 and AS160 pathways by Akt. Red lines indicate the effect of PKC inhibitors (BIM I and Gö6976) and AT1R antagonist (DuP 753). Red dashed arrow indicates that PKC-mediated Ser-phosphorylation regulates IR function. Figure created with BioRender.com.

Candidate Homo sapiens genes, from OCR of the figure and alias matching: INS, PDK1, PDK2
